1,2-didecanoyl-sn-glycero-3-phosphocholine (cpd40973) in ModelSEED biochemistry

formula C28H56NO8P, charge 0; SMILES CCCCCCCCCC(=O)OC[C@H](COP(=O)([O-])OCC[N+](C)(C)C)OC(=O)CCCCCCCCC; InChIKey MLKLDGSYMHFAOC-AREMUKBSSA-N

Synonyms: (2R)-2,3-bis(decanoyloxy)propyl 2-(trimethylazaniumyl)ethyl phosphate; 1,2-dicaprinyl-sn-glycero-3-phosphocholine betaine; 1,2-dicapryl-sn-glycero-3-phosphocholine; 1,2-didecanoyl-glycero-3-phosphocholine; 1,2-didecanoyl-sn-glycero-3-phosphocholine betaine; Didecanoyl-L-alpha-phosphatidylcholine; Didecanoylglycerophosphocholine; Didecanoyllecithin

MetaCyc CPD-25821; ChEBI 78226

Formed in:
- CDPcholine + 1,2-Didecanoylglycerol <=> CMP + H+ + 1,2-didecanoyl-sn-glycero-3-phosphocholine (rxn53663)
Consumed in:
- H2O + 1,2-didecanoyl-sn-glycero-3-phosphocholine => H+ + Choline + 1,2-didecanoyl-sn-glycero-3-phosphate (rxn51388)